ENG (Homo sapiens): relations recorded in PhosphoSitePlus

ENG has its phosphorylation controlled by ACVRL1 [PMID 16785228, 20042635]; SRC [PMID 25070888]; TGFBR1 [PMID 12015308, 20042635]; TGFBR2 [PMID 12015308, 16785228].